MNXR178636: TRANS-2-DECENOYL-ACP-ISOM-RXN.c

Reaction: CIS-DELTA3-DECENOYL-ACP (MNXM499510) = TRANS-D2-DECENOYL-ACP (MNXM683726)
Not balanced or not checked.

The same reaction in each source database:
- ModelSEED rxn29017 (TRANS-2-DECENOYL-ACP-ISOM-RXN.c): TRANS-D2-DECENOYL-ACP = CIS-DELTA3-DECENOYL-ACP
